CBB2001
Homo sapiens, Comparative Toxicogenomics Database, MeSH C577235

CBB2001 results in increased expression of protein modified form:
- GMNN (PMID 22890557)

CBB2001 results in increased expression of protein:
- PLK1 (PMID 22890557)

Effects on cell and tissue processes:
- CBB2001 results in decreased cell population proliferation, in HeLa Cells (PMID 22890557)
- CBB2001 affects negative regulation of mitotic cell cycle, in Ovary, Cell Line, Tumor (PMID 22890557)
- CBB2001 results in decreased negative regulation of mitotic cell cycle, in Ovary, Cell Line, Tumor (PMID 22890557)
- CBB2001 results in decreased negative regulation of mitotic cell cycle, in HeLa Cells (PMID 22890557)
- CBB2001 results in increased negative regulation of mitotic cell cycle, in HeLa Cells (PMID 22890557)
- CBB2001 results in increased negative regulation of mitotic cell cycle, in Brain, Cell Line, Tumor (PMID 22890557)
- CBB2001 results in increased negative regulation of mitotic cell cycle, in HEK293 Cells (PMID 22890557)
- CBB2001 results in increased negative regulation of mitotic cell cycle, in Kidney, Cell Line, Tumor (PMID 22890557)
- CBB2001 results in increased negative regulation of mitotic cell cycle, in Lung, Cell Line, Tumor (PMID 22890557)
- CBB2001 results in increased negative regulation of mitotic cell cycle, in HCT116 Cells (PMID 22890557)
- CBB2001 results in increased negative regulation of mitotic cell cycle, in Ovary, Cell Line, Tumor (PMID 22890557)
- CBB2001 results in increased negative regulation of mitotic cell cycle, in Colon, Cell Line, Tumor (PMID 22890557)
- CBB2001 results in increased negative regulation of mitotic cell cycle, in Breast, Cell Line, Tumor (PMID 22890557)
- CBB2001 results in increased negative regulation of mitotic cell cycle, in Adrenal Glands, Cell Line, Tumor (PMID 22890557)
